Dimethylallyl diphosphate biosynthesis in Desulfotalea psychrophila (strain LSv54 / DSM 12343)

Class: Isoprenoid biosynthesis

Sub-pathway: dimethylallyl diphosphate from (2E)-4-hydroxy-3-methylbutenyl diphosphate
Step 1 of 1: 4-hydroxy-3-methylbut-2-enyl diphosphate reductase, gene ispH (DP2166), UniProt Q6AL80, EC 1.17.7.4
  isopentenyl diphosphate + 2 oxidized [2Fe-2S]-[ferredoxin] + H2O = (2E)-4-hydroxy-3-methylbut-2-enyl diphosphate + 2 reduced [2Fe-2S]-[ferredoxin] + 2 H(+) [RHEA:24488]
  dimethylallyl diphosphate + 2 oxidized [2Fe-2S]-[ferredoxin] + H2O = (2E)-4-hydroxy-3-methylbut-2-enyl diphosphate + 2 reduced [2Fe-2S]-[ferredoxin] + 2 H(+) [RHEA:24825]
  Cofactors: [4Fe-4S] cluster
  Function: Catalyzes the conversion of 1-hydroxy-2-methyl-2-(E)-butenyl 4-diphosphate (HMBPP) into a mixture of isopentenyl diphosphate (IPP) and dimethylallyl diphosphate (DMAPP). Acts in the terminal step of the DOXP/MEP pathway for isoprenoid precursor biosynthesis.
  Evidence for the pathway: by sequence model
